SCN5A (Homo sapiens): relations recorded in PathBank
Pathway Commons derived these pairs by rule from the database's reactions. Any PMIDs belong to those reactions, and may not test the pair.

SCN5A catalyses a step that follows the step catalysed by SLC28A1; SLC28A2; SLC28A3; SLC29A1; SLC4A4 [PMID 1309946, 1325650, 7720699, 8626462, 8987816, 9037075 and 47 more].
SCN5A catalyses a step that precedes the step catalysed by SLC28A1; SLC28A2; SLC28A3; SLC29A1; SLC4A4 [PMID 1309946, 1325650, 7720699, 8626462, 8987816, 9037075 and 51 more].